Pathway figure: Signaling pathway and proposed sites of arsenite perturbation
Paper: Arsenite Suppression of BMP Signaling in Human Keratinocytes. Marjorie A. Phillips, et al. Toxicol Appl Pharmacol. ;269(3):290-296. PMC3759367, F11
Automatic matches of the figure's words to Homo sapiens gene names (unchecked): EGF, NOTCH1, SMAD5, SMAD1, SMAD4, KRT1, DUSP2, FOXN1, KRT10
Automatic matches of the figure's words to Mus musculus gene names (unchecked): Egf, Notch1, Smad5, Smad1, Smad4, Krt1, Dusp2, Foxn1, Krt10

Caption: Signaling pathway and proposed sites of arsenite perturbation. Illustrated is the phosphorylation of Smad1/5 by the liganded BMP receptor, a phenomenon partially suppressed by arsenite (As) and EGF. The resulting induction of DUSP2 and DUSP14 (the latter possibly indirect) by Smad transcription factors is also shown as a site of arsenite intervention. Arsenite inhibition of DUSP dephosphorylation of ERK is possible but was not tested. Active ERK (phosphorylated) suppresses FOXN1 mRNA levels and Notch1 activation. The latter may occur at least in part by reduced FOXN1 binding to response elements reported in the upstream promoter region of Notch1 (), not shown for simplicity. It is not known whether FOXN1 and activated Notch1 (NICD) bind directly to keratin gene promoters or instead regulate the expression of other factors affecting keratin gene transcription.
